# Dihydroergocryptine
KEGG drug group DG01329

Class
* Neuropsychiatric agent
* DG01964  Ergot alkaloid

Members
* D07835  Dihydroergocryptine
* D07836  Dihydroergocryptine mesilate
